Organism: Homo sapiens

Components:
- CBX4 (E3 SUMO-protein ligase CBX4, UniProt O00257)
- PCGF2 (Polycomb group RING finger protein 2, UniProt P35227)
- PHC2 (Polyhomeotic-like protein 2, UniProt Q8IXK0)
- RNF2 (E3 ubiquitin-protein ligase RING2, UniProt Q99496)

Evidence: biological system reconstruction evidence based on inference from background scientific knowledge used in manual assertion (ECO:0005547)
References: PMID 22325352, PMID 26711500, PMID 28087428, PMID 34009336, PMID 34680880

Complex: Polycomb repressive complex 1, RING2-PCGF2-CBX4-PHC2 variant
Complex Portal accession: CPX-7526
Also called: RING1B-PCGF2-CBX4-PHC2 complex; cPRC1.2 complex; Canonical PRC1 complex

E3 ubiquitin-protein ligase that acts as a transcriptional repressor by mediating the monoubiquitination of Lys-119 of histone H2A, compacting chromatin, stalling RNA polymerase II and transcriptionally silencing genes critical for development. CBX4 contributes to the maintenance of epithelial identity in the developing epidermis by repressing non-epidermal gene expression programs.

Properties: The RING2 and PCGF component associate through extensive contacts between partially hydrophilic surfaces of their RING fingers, forming a heterodimeric RING ubiquitin ligase. The Ub-like motif in RING2 binds the CBX protein. Ub-like motifs of PCGF2/4 proteins bind PHC family members. PRC1 aggregates may form in a cooperativity-driven, hierarchical manner, for example through heterodimerization of RING1-RING2. MBT domain (IPR004092) proteins are often found associated with these complexes.

Gene Ontology: negative regulation of DNA-templated transcription (GO:0045892); histone ubiquitin ligase activity (H2A-K119 specific) (GO:0140862); chromatin (GO:0000785); heterochromatin formation (GO:0031507); PRC1 complex (GO:0035102)